One subsystem of ic_1306, a genome-scale metabolic model of Escherichia coli CFT073: 15 reactions and 10 genes.

reaction | equation | compartment | EC | gene rule | PMID
Murein polymerizing transglycosylase | 2 Undecaprenyl-diphospho-N-acetylmuramoyl-(N-acetylglucosamine)-L-ala-D-glu-meso-2,6-diaminopimeloyl-D-ala-D-ala [cytosol] -> 2 H+ [cytosol] + Two linked disacharide pentapeptide murein units (uncrosslinked, middle of chain) [periplasm] + 2 Undecaprenyl diphosphate [cytosol] | several | - | (C_RS19735 and C_RS06275) or (C_RS00850 and C_RS06275) or (C_RS06275 and C_RS14450) | -
Murein crosslinking transpeptidase 1A:(A2pm->D-ala) (periplasm) | Two linked disacharide pentapeptide murein units (uncrosslinked, middle of chain) -> D-Alanine + Two disacharide linked murein units, pentapeptide crosslinked tetrapeptide (A2pm->D-ala) (middle of chain) | periplasm | - | C_RS00470 or C_RS03375 or C_RS00850 or C_RS19735 | -
Murein D,D-carboxypeptidase (murein5px4p) (periplasm) | H2O + Two disacharide linked murein units, pentapeptide crosslinked tetrapeptide (A2pm->D-ala) (middle of chain) -> D-Alanine + Two disacharide linked murein units, tetrapeptide corsslinked tetrapeptide (A2pm->D-ala) (middle of chain) | periplasm | 3.4.16.4 | C_RS03360 or C_RS18685 or C_RS04370 or C_RS12045 | -
Murein L,D-carboxypeptidase (murein5px4p) (periplasm) | H2O + Two disacharide linked murein units, pentapeptide crosslinked tetrapeptide (A2pm->D-ala) (middle of chain) -> D-Alanyl-D-alanine + Two disacharide linked murein units, tripeptide crosslinked tetrapeptide (A2pm->D-ala) (middle of chain) | periplasm | 3.4.17.13 | - | -
Murein crosslinking transpeptidase 1B:(A2pm->A2pm) (periplasm) | Two linked disacharide pentapeptide murein units (uncrosslinked, middle of chain) -> D-Alanyl-D-alanine + Two disacharide linked murein units, pentapeptide corsslinked tripeptide (A2pm->A2pm) (middle of chain) | periplasm | - | C_RS00850 or C_RS19735 | -
Murein L,D-carboxypeptidase (murein5px3p) (periplasm) | H2O + Two disacharide linked murein units, pentapeptide corsslinked tripeptide (A2pm->A2pm) (middle of chain) -> D-Alanyl-D-alanine + Two disacharide linked murein units, tripeptide crosslinked tripeptide (A2pm->A2pm) (middle of chain) | periplasm | 3.4.17.13 | - | -
Murein L,D-carboxypeptidase (murein5p5p) (periplasm) | H2O + Two linked disacharide pentapeptide murein units (uncrosslinked, middle of chain) -> D-Alanyl-D-alanine + Two linked disacharide pentapeptide and tripeptide murein units (uncrosslinked, middle of chain) | periplasm | 3.4.17.13 | - | -
Murein D,D-carboxypeptidase (murein5p3p) (periplasm) | H2O + Two linked disacharide pentapeptide and tripeptide murein units (uncrosslinked, middle of chain) -> D-Alanine + Two linked disacharide tetrapeptide and tripeptide murein units (uncrosslinked, middle of chain) | periplasm | 3.4.16.4 | C_RS03360 or C_RS18685 or C_RS04370 or C_RS12045 | -
Murein L,D-carboxypeptidase (murein4p3p) (periplasm) | H2O + Two linked disacharide tetrapeptide and tripeptide murein units (uncrosslinked, middle of chain) -> D-Alanine + Two linked disacharide tripeptide murein units (uncrosslinked, middle of chain) | periplasm | 3.4.17.13 | - | -
Murein D,D-carboxypeptidase (murein5p5p) (periplasm) | H2O + Two linked disacharide pentapeptide murein units (uncrosslinked, middle of chain) -> D-Alanine + Two linked disacharide pentapeptide and tetrapeptide murein units (uncrosslinked, middle of chain) | periplasm | 3.4.16.4 | C_RS03360 or C_RS18685 or C_RS04370 or C_RS12045 | -
Murein D,D-carboxypeptidase (murein5p4p) (periplasm) | H2O + Two linked disacharide pentapeptide and tetrapeptide murein units (uncrosslinked, middle of chain) -> D-Alanine + Two linked disacharide tetrapeptide murein units (uncrosslinked, middle of chain) | periplasm | 3.4.16.4 | C_RS03360 or C_RS18685 or C_RS04370 or C_RS12045 | -
Murein L,D-carboxypeptidase (murein4p4p) (periplasm) | H2O + Two linked disacharide tetrapeptide murein units (uncrosslinked, middle of chain) -> D-Alanine + Two linked disacharide tetrapeptide and tripeptide murein units (uncrosslinked, middle of chain) | periplasm | 3.4.17.13 | - | -
Murein polymerizing transglycosylase 2 (three linked units) | Two linked disacharide pentapeptide murein units (uncrosslinked, middle of chain) [periplasm] + Undecaprenyl-diphospho-N-acetylmuramoyl-(N-acetylglucosamine)-L-ala-D-glu-meso-2,6-diaminopimeloyl-D-ala-D-ala [cytosol] -> H+ [cytosol] + Three linked disacharide pentapeptide murein units (uncrosslinked, middle of chain) [periplasm] + Undecaprenyl diphosphate [cytosol] | several | - | (C_RS19735 and C_RS06275) or (C_RS00850 and C_RS06275) or (C_RS06275 and C_RS14450) | -
Murein crosslinking transpeptidase 1A:(A2pm->D-ala) (periplasm) | Three linked disacharide pentapeptide murein units (uncrosslinked, middle of chain) -> 2 D-Alanine + Three disacharide linked murein units (pentapeptide crosslinked tetrapeptide (A2pm->D-ala) tetrapeptide corsslinked tetrapeptide (A2pm->D-ala)) (middle of chain) | periplasm | - | C_RS00470 or C_RS03375 or C_RS19735 or C_RS00850 | -
Murein D,D-carboxypeptidase (murein5px4px4p) (periplasm) | H2O + Three disacharide linked murein units (pentapeptide crosslinked tetrapeptide (A2pm->D-ala) tetrapeptide corsslinked tetrapeptide (A2pm->D-ala)) (middle of chain) -> D-Alanine + Three disacharide linked murein units (tetrapeptide crosslinked tetrapeptide (A2pm->D-ala) & tetrapeptide corsslinked tetrapeptide (A2pm->D-ala)) (middle of chain) | periplasm | 3.4.16.4 | C_RS03360 or C_RS18685 or C_RS04370 or C_RS12045 | -

Genes: C_RS00470, C_RS03375, C_RS00850, C_RS19735, C_RS03360, C_RS18685, C_RS04370, C_RS12045, C_RS06275, C_RS14450

Subsystem: Murein Biosynthesis